Regulon: LacR regulon
Organism: Lactobacillus fermentum IFO 3956
Source: RegPrecise 3
Regulator type: Transcription factor
Regulation mode: repressor
Size: 3 genes in 2 operons
Method: comparative genomics reconstruction; positions are relative to the first gene's start codon
Biological process: Lactose utilization
Effector: Lactose
Regulator family: LacI
Regulator locus tag: LAF_0781
Regulog: LacR - Lactobacillaceae

Regulated operons:
Operon lacR
  Site: GTTAATTAGTAAATATT at -185 (score 5.5)
  lacR (LAF_0781): Lactose utilization transcriptional regulator, LacI family
Operon lacZ-lacS
  Site: AATATTTACTAATTAAC at -112 (score 5.5)
  lacZ (LAF_0780): Beta-galactosidase (EC 3.2.1.23)
  lacS (LAF_0779): Lactose and galactose permease, GPH translocator family
